Influence of extracellular HA in erlotinib efficacy using a reductionist 3D glioblastoma model
Hyaluronic acid-functionalized gelatin hydrogels reveal extracellular matrix signals temper the efficacy of erlotinib against patient-derived glioblastoma specimens. Sara Pedron, et al. Biomaterials. ;219:119371-119371. PMC6707069, F8

Influence of extracellular HA in erlotinib efficacy using a reductionist 3D glioblastoma model. The epidermal growth factor receptor (EGFR) signaling pathway regulates growth, survival and proliferation in GBM through three main signaling pathways: JAK/STAT, PI3K/mTOR and Ras/ERK. The addition of erlotinib, together with the inhibition of extracellular HA receptor (CD44), downregulates STAT3 phosphorylation, only in EGFR+ (GBM12) cells. HA microenvironment also decreases erlotinib faculty to stop cell motility in these cells, compared to control, but does not influence ERK phosphorylation. PDGFRβ expression is enhanced in GBM6 vIII, upon EGFR inhibition.

Possible Homo sapiens genes, matched automatically to the figure's text: EGFR, CD44, PTEN, STAT3
